Interaction network and co-expression analyses of Group A PP2Cs after cold treatments in BX (a) and FJ (b) and related genes in Arabidopsis
The core regulatory network of the abscisic acid pathway in banana: genome-wide identification and expression analyses during development, ripening, and abiotic stress. Wei Hu, et al. BMC Plant Biol. 2017;17:145. PMC5576091, F9

Interaction network and co-expression analyses of Group A PP2Cs after cold treatments in BX (a) and FJ (b) and related genes in Arabidopsis. The genes marked with red show upregulation (Log2 based fold change >1). The genes marked with green show downregulation (Log2 based fold change < −1)

Automatic matches of the figure's words to Homo sapiens gene names (unchecked): PPM1A, ABI1, ABI2, SPINT2
